Organism: Homo sapiens
Assembly: Heterodimer

Components:
1. GRHL2 (Grainyhead-like protein 2 homolog, UniProt Q6ISB3), 1 copy
2. GRHL1 (Grainyhead-like protein 1 homolog, UniProt Q9NZI5), 1 copy

hu.MAP: huMAP3_04326.1
Evidence: physical interaction evidence used in manual assertion (ECO:0000353); intact:EBI-42469941
References: PMID 29309642, PMID 12175488

Complex: Grainyhead-like transcription factor complex, GRHL1-GRHL2 variant
Complex Portal accession: CPX-17477

Transcription factor complex that determines the fate of epithelial cells, binding to cis-regulatory elements and controlling the expression of crucial genes during early embryonic development and tissue homeostasis. The complex controls the expression of a large number of tight-junction and adherens junction transmembrane proteins.

Gene Ontology: DNA-binding transcription activator activity, RNA polymerase II-specific (GO:0001228); RNA polymerase II transcription regulator complex (GO:0090575); positive regulation of transcription by RNA polymerase II (GO:0045944); sequence-specific double-stranded DNA binding (GO:1990837)